Organism: Homo sapiens

Steps, following the curated links (steps without a link are placed after those that make their inputs):

Step 1. Fyn/Lyn-mediated phosphorylation of FcR1 gamma
Inputs: GPVI:FceRI gamma:FYN:LYN:Collagen type I [plasma membrane] + 2 ATP [cytosol]
Outputs: 2 ADP [cytosol] + GPVI:phosphorylated Fc Epsilon R1 gamma:FYN:LYN:Collagen type I [plasma membrane]
Enzyme or catalyst: GPVI:FceRI gamma:FYN:LYN:Collagen type I [plasma membrane], protein tyrosine kinase activity (EC 2.7.10.2)
At the beginning of this reaction, 1 molecule of 'GP VI:Fc Epsilon R1 gamma:Collagen IV complex', and 1 molecule of 'ATP' are present. At the end of this reaction, 1 molecule of 'ADP', and 1 molecule of 'GP VI:phosphorylated Fc Epsilon R1 gamma:Collagen IV complex' are present.
This reaction is mediated by the 'protein-tyrosine kinase activity' of 'GP VI: Fc Epsilon R1 gamma: Collagen IV: SRC'.
Where:
  GPVI:FceRI gamma:FYN:LYN:Collagen type I = complex of Collagen type I fibril, GPVI:FceRI gamma:FYN:LYN
  GPVI:FceRI gamma:FYN:LYN = complex of Fyn, GP VI : FceRI gamma dimer, LYN
  GP VI : FceRI gamma dimer = complex of FCERIG dimer, GP6
  FCERIG dimer = complex of 2 FCER1G
  GPVI:phosphorylated Fc Epsilon R1 gamma:FYN:LYN:Collagen type I = complex of Collagen type I fibril, GPVI:phosphorylated Fc Epsilon R1 gamma:FYN:LYN
  GPVI:phosphorylated Fc Epsilon R1 gamma:FYN:LYN = complex of GP VI : phosphorylated Fc Epsilon R1 gamma complex, Fyn, LYN
  GP VI : phosphorylated Fc Epsilon R1 gamma complex = complex of GP6, 2 p-Y65,Y76-FCER1G
  p-Y65,Y76-FCER1G: with O4'-phospho-L-tyrosine at 65, O4'-phospho-L-tyrosine at 76
PMID: 9028946
Follows, from another pathway: Binding of GPVI:Fc Epsilon R1 gamma receptor complex with collagen
Next: step 2

Step 2. Binding of Syk tyrosine kinase
Inputs: SYK [cytosol] + GPVI:phosphorylated Fc Epsilon R1 gamma:FYN:LYN:Collagen type I [plasma membrane]
Outputs: GPVI:phosphorylated Fc Epsilon R1 gamma:FYN:LYN:Collagen type I:SYK [plasma membrane]
Syk binds to the phosphorylated ITAM motif of Fc epsilon R1 gamma chain, each SH2 domain binding a phosphorylated tyrosine. Unlike Zap70, Syk appears to autophosphorylate, so does not require Src family kinases for activation.
Where:
  GPVI:phosphorylated Fc Epsilon R1 gamma:FYN:LYN:Collagen type I:SYK = complex of SYK, GPVI:phosphorylated Fc Epsilon R1 gamma:FYN:LYN:Collagen type I
PMID: 10669724
Next: step 14, step 3

Step 3. SYK autophosphorylates
Inputs: ATP [cytosol] + GPVI:phosphorylated Fc Epsilon R1 gamma:FYN:LYN:Collagen type I:SYK [plasma membrane]
Outputs: ADP [cytosol] + GPVI:phosphorylated Fc Epsilon R1 gamma:FYN:LYN:Collagen type I:p-Y348-SYK [plasma membrane]
Enzyme or catalyst: GPVI:phosphorylated Fc Epsilon R1 gamma:FYN:LYN:Collagen type I:SYK [plasma membrane], non-membrane spanning protein tyrosine kinase activity (active unit: SYK) (EC 2.7.10.2)
Negative regulators: G6B:PTPN6,PTPN11 [plasma membrane]
Binding of Syk causes conformational changes that lead to Syk activation by autophosphorylation. Syk can be activated by a number of phosphorylation events, and it has been proposed that Syk may function as a switch whereby any of several possible stimuli trigger the acquisition of similar activated conformations. (Tsang et al. 2008). These phosphorylations both modulate Syk's catalytic activity (Keshvara et al. 1997) and generate docking sites for SH2 domain-containing proteins, such as c-Cbl, PLC, and Vav1.
Syk tyrosine phosphorylation is reduced in the presence of the ITIM-containing immunoglobulin superfamily transmembrane protein G6B (Mori et al. 2008).
Where:
  GPVI:phosphorylated Fc Epsilon R1 gamma:FYN:LYN:Collagen type I:p-Y348-SYK = complex of p-Y348-SYK, GPVI:phosphorylated Fc Epsilon R1 gamma:FYN:LYN:Collagen type I
  p-Y348-SYK: with O4'-phospho-L-tyrosine at 348
  G6B:PTPN6,PTPN11 = complex of G6B (MPIG6B), SHP1,SHP2
  SHP1,SHP2 = any of PTPN6, PTPN11
PMID: 1874735, 18955485, 19409513, 9099676, 11481033, 18818202
Next: step 4

Step 4. p-Y348-SYK dissociates
Inputs: GPVI:phosphorylated Fc Epsilon R1 gamma:FYN:LYN:Collagen type I:p-Y348-SYK [plasma membrane]
Outputs: p-Y348-SYK [cytosol] + GPVI:phosphorylated Fc Epsilon R1 gamma:FYN:LYN:Collagen type I [plasma membrane]
Structural and biophysical studies indicate that the adaptability of the Syk tandem SH2 domains is made possible by relatively weak interactions between the two SH2 domains and the flexibility of interdomain A (Zhang et al. 2008).
A large proportion of phosphorylated Syk is released into the cytosol. One factor that has been proposed for modulating the interactions of Syk with the receptor ITAM is the phosphorylation of Syk on Y130 (Keshvara et al. 1997).
PMID: 18689684, 8617742, 9099676
Next: step 9, step 13, step 5

Step 5. p-Y348-SYK binds VAV family
Inputs: p-Y348-SYK + VAV family
Outputs: p-Y348-SYK:VAV family
Compartment: cytosol
The SH2 region of Vav1 binds to Syk at a site including phosphorylated tyrosine Y348. Mutation of this residue to F abolishes binding and subsequent Vav1 phosphorylation. Vav2 has also been shown to bind Syk.
Where:
  VAV family = any of VAV1, VAV2, VAV3
  p-Y348-SYK:VAV family = complex of p-Y348-SYK, VAV family
Next: step 6

Step 6. p-Y348-SYK phosphorylates VAV family
Inputs: ATP + p-Y348-SYK:VAV family
Outputs: ADP + p-Y348-SYK:p-VAV family
Compartment: cytosol
Enzyme or catalyst: p-Y348-SYK:VAV family, non-membrane spanning protein tyrosine kinase activity (active unit: p-Y348-SYK) (EC 2.7.10.2)
Tyrosine phosphorylateion is believed to be a general activation mechansim for the Vav family. VAV1 Tyr-174 binds to the Dbl homology region, inhibiting GEF activity. Phosphorylation of this residue by Syk relieves inhibition, activating Vav1. In Jurkat cells T-cell receptor activation leads to increased Vav2 tyrosine phosphorylation; the expression of Lck, Fyn, Zap70, or Syk stimulated this phosphorylation.
Vav is regulated downstream of the thrombin and thrombopoietin receptors (Miyakawa et al. 1997) and integrins, including the major platelet integrin alphaIIbbeta3. Vav family proteins are involved in filopodia and lamellipodia formation; mouse platelets deficient in Vav1 and Vav3 exhibit reduced filopodia and lamellipodia formation during spreading on fibrinogen. This is accompanied by reduced alphaIIbbeta3-mediated PLCgamma2 tyrosine phosphorylation and reduced Ca(2+) mobilization (Pearce et al. 2007).
Where:
  p-Y348-SYK:p-VAV family = complex of p-Y348-SYK, p-VAV family
  p-VAV family = any of p-Y174-VAV1, p-Y172-VAV2, p-Y173-VAV3
  p-Y174-VAV1: with O4'-phospho-L-tyrosine at 174
  p-Y172-VAV2: with O4'-phospho-L-tyrosine at 172
  p-Y173-VAV3: with O4'-phospho-L-tyrosine at 173
PMID: 11007481, 11262396, 17054426, 8986718
Next: step 8, step 21, step 7, step 20, step 19

Step 7. VAV2 is a GEF for Rho/Rac family kinases
Inputs: GTP + VAV2 Rho/Rac effectors:GDP
Outputs: VAV2 Rho/Rac effectors:GTP + GDP
Compartment: cytosol
Enzyme or catalyst: p-Y172-VAV2, guanyl-nucleotide exchange factor activity
Members of the Vav family are guanine nucleotide exchange factors (GEFs) for Rho-family GTPases. Vav2 is a GEF for RhoA, RhoB and RhoG, and possibly Rac1 and Cdc42
Where:
  VAV2 Rho/Rac effectors:GDP = complex of GDP, VAV2 effectors
  VAV2 effectors = any of RHOG, RhoA, RhoB, RAC1, CDC42
  VAV2 Rho/Rac effectors:GTP = complex of GTP, VAV2 effectors
PMID: 15886116, 8990121, 9032261, 18589439
Leads on, in another pathway, to: ROCK activation by RHO

Step 8. VAV3 is a GEF for Rho/Rac family kinases
Inputs: GTP + VAV3 Rho/Rac effectors:GDP
Outputs: VAV3 Rho/Rac effectors:GTP + GDP
Compartment: cytosol
Enzyme or catalyst: p-Y173-VAV3, guanyl-nucleotide exchange factor activity
Vav3 is a guanine nucleotide exchange factors (GEF) for RhoA, RhoB and to a lesser extent Rac1.
Where:
  VAV3 Rho/Rac effectors:GDP = complex of VAV3 effectors, GDP
  VAV3 effectors = any of RHOG, RAC1, RhoA
  VAV3 Rho/Rac effectors:GTP = complex of VAV3 effectors, GTP
PMID: 15886116, 8990121, 9032261, 18589439
Leads on, in another pathway, to: ROCK activation by RHO

Step 9. Syk activation leads to SLP-76 activation
Inputs: LCP2 + 3 ATP
Outputs: p-Y113,128,145-LCP2 + 3 ADP
Compartment: cytosol
Enzyme or catalyst: p-Y348-SYK, protein tyrosine kinase activity (EC 2.7.10.2)
Stimulation of platelets with collagen-related peptide leads to tyrosine phosphorylation of SLP-76, an adaptor protein with multiple binding domains (Gross et al. 1999). Phosphorylation of SLP-76 is mediated by Syk, analogous to the role of ZAP-70 in phosphorylating T-cell SLP-76 (Bubeck-Wardenberg et al. 1996, Hussain et al. 1999, Fasbender et al. 2017). SLP-76 was shown to bind to tyrosine-phosphorylated C-terminal tail of SYK (de Castro et al. 2012). The phosphorylated tyrosine residues provide a binding site for the SH2 domains of downstream signalling proteins like Vav, Itk and ADAP (Jordan et al. 2003). Platelets from mice defective in SLP76 do not connect GPVI engagement with downstream signaling (Clements et al. 1999, Judd et al. 2000). GPVI signaling via SLP-76 does not appear to require LAT or GADS (Judd et al. 2002) suggesting that the mechanism is not identical to that of T-cells. LAT and SLP-76 are both required for P-selectin expression and degranulation but may function independently, or rely on proteins not required by T-cells (Jordan et al. 2003).
Where:
  p-Y113,128,145-LCP2: with O4'-phospho-L-tyrosine at 113, O4'-phospho-L-tyrosine at 128, O4'-phospho-L-tyrosine at 145
PMID: 28736554, 10026222, 8702662, 16493428, 11050236, 22267732, 12555096, 9884330, 19850008, 11901197
Next: step 12, step 10
Leads on, in another pathway, to: p-SLP-76 binds NCK

Step 10. SLP-76 stimulates PLC gamma 2
Inputs: PLCG2
Outputs: p-PLCG2
Compartment: plasma membrane
Positive regulators: p-Y113,128,145-LCP2 [cytosol]
SLP-76 has a well-established role in recruitment of PLC gamma 1 in immunoreceptor signalling; its role in the recruitment of PLC gamma 2 in integrin signalling is less clear. Results from SLP-76 null mice imply a functional role in GPVI signalling. Platelets from SLP-76 null mice exhibit a marked reduction in spreading and a decrease in whole cell phosphotyrosine levels when adhered to a fibrinogen-coated surface. In vivo reconstitution of SLP-76 by retroviral gene transfer corrects bleeding diathesis and restores normal responses to both collagen and fibrinogen (Judd et al., 2000).
Where:
  p-PLCG2: with phosphorylated residue
PMID: 11050236, 12832405, 10469124, 12813055
Next: step 11

Step 11. PLC gamma 2-mediated PIP2 hydrolysis
Inputs: PIP2 [plasma membrane]
Outputs: DAG [plasma membrane] + IP3 [cytosol]
Enzyme or catalyst: p-PLCG2 [plasma membrane], C-type glycerophospholipase activity (EC 3.1.4.3)
Positive regulators: p-Y7-CLEC1B dimer:PDPN:SYK [plasma membrane]
At the beginning of this reaction, 1 molecule of '1-Phosphatidyl-D-myo-inositol 4,5-bisphosphate' is present. At the end of this reaction, 1 molecule of '1D-myo-Inositol 1,4,5-trisphosphate', and 1 molecule of '1,2-Diacylglycerol' are present.
This reaction is mediated by the 'phospholipase C activity' of 'Phosphorylated phospholipase C gamma 2'.
Where:
  PIP2 = 1-phosphatidyl-1D-myo-inositol 4,5-bisphosphate(5-)
  DAG = 1,2-diacyl-sn-glycerol
  IP3 = 1D-myo-inositol 1,4,5-trisphosphate(6-)
  p-Y7-CLEC1B dimer:PDPN:SYK = complex of SYK, p-Y7-CLEC1B dimer:PDPN
  p-Y7-CLEC1B dimer:PDPN = complex of p-Y7-CLEC1B dimer, PDPN
  p-Y7-CLEC1B dimer = complex of 2 p-Y7-CLEC1B
  p-Y7-CLEC1B: with O4'-phospho-L-tyrosine at 7
PMID: 2841328
Leads on, in another pathway, to: Activation of conventional Protein Kinase C; Calcium and Diacylglycerol activate CalDAG-GEFs (RasGRPs); Activation of Protein Kinase C novel isoforms; DAG activation of TRPC channels; DAG kinase produces phosphatidic acid from DAG; Binding of IP3 to IP3 receptor; IP3 binds to the IP3 receptor, opening the endoplasmic reticulum Ca2+ channel; DAG is metabolized by DAGL to 2-AG

Step 12. p-SLP-76 binds VAV
Inputs: p-Y113,128,145-LCP2 + VAV1,2,3
Outputs: p-SLP-76:VAV
Compartment: cytosol
SLP-76 is a hematopoietic cell-specific adapter protein. Studies indicate that three phosphotyrosines in SLP-76 (Y113, Y128, and Y145) are required for interactions with the SH2 domains of Vav1 (and Nck and Itk). This interaction is essential for membrane recruitment of Vav1. Similarly, association of Vav3 with SLP-76 was found to be essential for membrane recruitment. Vav2 has been shown to interact with SLP-76 in resting Jurkat cells.
Where:
  VAV1,2,3 = any of VAV1, VAV2, VAV3
  p-SLP-76:VAV = complex of p-Y113,128,145-LCP2, VAV1,2,3
PMID: 11262396, 8673706, 15708849, 11607831

Step 13. Syk/Lck phosphorylate LAT
Inputs: LAT [plasma membrane] + 2 ATP [cytosol]
Outputs: 2 ADP [cytosol] + p-Y200,Y220-LAT [plasma membrane]
Enzyme or catalyst: p-Y348-SYK/LCK [cytosol], protein tyrosine kinase activity (EC 2.7.10.2)
Activated Syk (or possibly the related kinase Lck) phosphorylates two key tyrosine residues of LAT.
Where:
  p-Y200,Y220-LAT: with O4'-phospho-L-tyrosine at 200, O4'-phospho-L-tyrosine at 220
  p-Y348-SYK/LCK = any of LCK, p-Y348-SYK
PMID: 16938345, 16102042, 11901197

Step 14. GPVI stimulates PI3K beta, gamma
Inputs: GPVI:phosphorylated Fc Epsilon R1 gamma:FYN:LYN:Collagen type I:SYK [plasma membrane]
Outputs: PI3K gamma [cytosol] + PI3K beta [cytosol]
GPVI downstream signaling involves PI3K. Mouse knockouts of PI3Kbeta/PI3Kgamma suggest that though both isoforms are required for a full platelet response, only beta is absolutely required for Akt phosphorylation, Rap1 activation, and platelet aggregation downstream. The pathway connecting GPVI to PI3K is unclear. Two possible routes are suggested by interactions of the PI3K p85 regulatory subunit with LAT and with peptides representing the ITAM motif of Fc Epsilon R1 gamma.
Where:
  PI3K gamma = complex of PIK3CG, PI3-kinase gamma, regulatory subunit
  PI3-kinase gamma, regulatory subunit = any of PIK3R5, PIK3R6
  PI3K beta = complex of PI3K-regulatory subunits, PIK3CB
  PI3K-regulatory subunits = any of PIK3R1, PIK3R2, PIK3R3
PMID: 19515725, 19700402, 9852111
Next: step 15

Step 15. PI3K alpha, beta, gamma convert PIP2 to PIP3
Inputs: PIP2 [plasma membrane] + ATP [cytosol]
Outputs: PIP3 [plasma membrane] + ADP [cytosol]
Enzyme or catalyst: PI3K alpha, beta, gamma [cytosol], 1-phosphatidylinositol-4,5-bisphosphate 3-kinase activity (EC 2.7.1.153)
Class I Phosphoinositide 3-kinases (PI3Ks) are heterodimeric proteins, each having a catalytic subunit of 110-120 kDa and an associated regulatory subunit. PI3Ks alpha, beta and delta share a common regulatory p85 subunit, PI3K gamma has a p101 regulatory subunit. All the class I PI3Ks are able to phosphorylate PtdIns, PtdIns-4-P, or PtdIns-4,5-P2 (PIP2) on the free 3-position, and have a strong preference for PIP2.They are activated
by receptor tyrosine kinases and by Ras and Rho family GTPases.
Where:
  PIP3 = 1-phosphatidyl-1D-myo-inositol 3,4,5-trisphosphate(7-)
  PI3K alpha, beta, gamma = any of PI3K beta, PI3K gamma, PI3K alpha
  PI3K alpha = complex of PIK3CA, PI3K-regulatory subunits
PMID: 8246984, 9759495, 17371249, 7624799
Follows, from another pathway: RAC1,RAC2,RHOG activate PI3K
Next: step 16, step 21, step 19
Leads on, in another pathway, to: PIP3 recruits AKT to the membrane; PIP3 recruits PDK1 and AKT to the membrane

Step 16. PIP3 recruits PDPK1 to the membrane
Inputs: PIP3 [plasma membrane] + PDPK1 [cytosol]
Outputs: PDK1:PIP3 [plasma membrane]
PIP3 generated by PI3K recruits phosphatidylinositide-dependent protein kinase 1 (PDPK1 i.e. PDK1) to the membrane, through its PH (pleckstrin-homology) domain. PDPK1 binds PIP3 with high affinity, and also shows low affinity for PIP2 (Currie et al. 1999).
Where:
  PDK1:PIP3 = complex of PIP3, PDPK1
PMID: 9895304
Follows, from another pathway: PI3K bound to TRAT1 phosphorylates PIP2 to PIP3; CD28 bound PI3K phosphorylates PIP2 to PIP3; BCAP Signalosome phosphorylates PI(4,5)P2 forming PI(3,4,5)P3; CD19 Signalosome phosphorylates PI(4,5)P2 forming PI(3,4,5)P3; PI3K produces PIP3 and other phosphatidyl inositides; VEGFA dimer:p-6Y-VEGFR2 dimer:PI3K phosphorylates PIP2 to PIP3; G beta:gamma activated PI3Kgamma converts PIP2 to PIP3; PI3K phosphorylates PIP2 to PIP3
Next: step 17
Leads on, in another pathway, to: AKT binds PDPK1

Step 17. PDPK1 binds PRKCZ
Inputs: PDK1:PIP3 [plasma membrane] + PRKCZ [cytosol]
Outputs: PDPK1:PIP3:PRKCZ [plasma membrane]
3-phosphoinositide dependent protein kinase-1 (PDPK1, also known as PDK1) and Protein kinase C zeta type (PRKCZ, also known as PKC zeta) are associated in fibroblasts.
Where:
  PDPK1:PIP3:PRKCZ = complex of PDK1:PIP3, PRKCZ
PMID: 11825911, 9768361
Next: step 18

Step 18. PDPK1 activates PRKCZ
Inputs: PDPK1:PIP3:PRKCZ [plasma membrane] + ATP [cytosol]
Outputs: ADP [cytosol] + PDPK1:PIP3:p-T410-PRKCZ [plasma membrane]
Enzyme or catalyst: PDPK1:PIP3:PRKCZ [plasma membrane], 3-phosphoinositide-dependent protein kinase activity (active unit: PDPK1) (EC 2.7.11.1)
3-phosphoinositide dependent protein kinase-1 (Pdpk1, also known as Pdk1 and PKB kinase because of its activity at Protein kinase B) phosphorylates T410 of protein kinase C zeta type (Prkcz, also known as PKC zeta), leading to activation. The motif surrounding T410 is highly conserved in other PKC family members suggesting that Pdpk1 might activate other PKCs.
Where:
  PDPK1:PIP3:p-T410-PRKCZ = complex of PDK1:PIP3, p-T410-PRKCZ
  p-T410-PRKCZ: with O-phospho-L-threonine at 410
PMID: 9768361
Leads on, in another pathway, to: PRKCZ autophosphorylates downstream of estrogen stimulation

Step 19. PI(3,4,5)P3 binds VAV1,2,3
Inputs: PIP3 [plasma membrane] + VAV1,2,3 [cytosol]
Outputs: PIP3:VAV1,2,3 [plasma membrane]
Vav interacts directly with PIP2 and PIP3, with a fivefold selectivity for PIP3 over PIP2. PIP3 gives a twofold stimulation of Vav1 GEF activity while PIP2 leads to 90% inhibition. Binding probably occurs through the PH domain, known to bind phosphoinositides.
Where:
  PIP3:VAV1,2,3 = complex of PIP3, VAV1,2,3
PMID: 9438848
Follows, from another pathway: VEGFA dimer:p-6Y-VEGFR2 dimer:PI3K phosphorylates PIP2 to PIP3
Next: step 20
Leads on, in another pathway, to: Src kinases phosphorylate VAV; VAV1,2,3:PI(3,4,5)P3 binds p-6Y-SYK

Step 20. VAV1 is a GEF for Rho/Rac family GTPases
Inputs: GTP + VAV1 Rho/Rac effectors:GDP
Outputs: GDP + VAV1 Rho/Rac effectors:GTP
Compartment: cytosol
Enzyme or catalyst: p-Y174-VAV1, guanyl-nucleotide exchange factor activity
Positive regulators: PIP3:VAV1,2,3 [plasma membrane] (active unit: PIP3)
Negative regulators: VAV family:PIP2 [plasma membrane] (active unit: PIP2)
Vav family members are guanine nucleotide exchange factors (GEFs) for Rho-family GTPases. Vav1 is a GEF for Rac1, Rac2 and RhoG, and possibly RhoA and Cdc42
Where:
  VAV1 Rho/Rac effectors:GDP = complex of VAV1 effectors, GDP
  VAV1 effectors = any of RAC1, Rac2, RHOG, RhoA, CDC42
  VAV1 Rho/Rac effectors:GTP = complex of VAV1 effectors, GTP
  VAV family:PIP2 = complex of PIP2, VAV family
PMID: 15886116, 8990121, 9032261, 17054426, 18589439

Step 21. PIP2 binds inhibiting VAV
Inputs: PIP2 [plasma membrane] + VAV family [cytosol]
Outputs: VAV family:PIP2 [plasma membrane]
Vav interacts directly with PIP2 and PIP3, with a fivefold selectivity for PIP3 over PIP2. PIP3 gives a twofold stimulation of Vav1 GEF activity while PIP2 leads to 90% inhibition. Binding probably occurs through the PH domain, known to bind phosphoinositides.
PMID: 9438848

Step 22. CLEC1B dimer binds PDPN
Inputs: CLEC1B dimer + PDPN
Outputs: CLEC1B dimer:PDPN
Compartment: plasma membrane
C-type lectin domain family 1 member B (CLEC1B, CLEC2) is a 32-kDa C-type lectin-like receptor that dimerizes to form the platelet receptor for the snake venom toxin rhodocytin and the endogenous lymphatic endothelial marker, podoplanin (PDPN) (Suzuki-Inoue et al. 2006, 2007, Christou et al. 2008, Watson et al. 2009). PDPN is a sialomucin-like glycoprotein with a wide tissue distribution. It is found at a high level in lung type I alveolar cells, kidney podocytes, choroid plexus epithelium, lymphatic endothelial cells and fibroblastic reticular cells within secondary lymphoid organs. PDPN is not found on vascular endothelial cells. It is up-regulated in a variety of tumors and on macrophages following lipopolysaccharide stimulation. Cells expressing PDPN or recombinant forms of its extracellular domain have been shown to induce platelet activation (Pollitt et al. 2014).
Where:
  CLEC1B dimer = complex of 2 CLEC1B
  CLEC1B dimer:PDPN = complex of CLEC1B dimer, PDPN
PMID: 18215137, 17616532, 19824697, 16174766, 25368330
Next: step 23

Step 23. Unknown kinase phosphorylates CLEC1B dimer:PDPN
Inputs: CLEC1B dimer:PDPN [plasma membrane] + ATP [cytosol]
Outputs: ADP [cytosol] + p-Y7-CLEC1B dimer:PDPN [plasma membrane]
Following stimulation by rhodocytin CLEC1B is phosphorylated on the YxxL or hemi-ITAM motif. The kinase responsible for this is not clear. Phosphorylation is suggested to allow the tandem SH2 domains of SYK to bind phosphorylated CLEC1B hemi-ITAM sites (Suzuki-Inoue et al. 2006). GPVI ITAMs are phosphorylated by the Src family kinases FYN and LYN, which results in SYK binding, but CLEC1B appears to be phosphorylated mainly by SYK. The SYK-specific inhibitor R406 inhibits CLEC1B phosphorylation in response to rhodocytin, suggesting SYK is responsible for hemi-ITAM phosphorylation in human platelets (Spalton et al. 2009). However the Src family-specific kinase inhibitor PP2 also inhibits CLEC1B tyrosine phosphorylation (Suzuki-Inoue et al. 2006), suggesting that CLEC1B is phosphorylated by Syk and Src family kinases in human platelets (Suzuki-Inoue et al. 2006, Suzuki-Inoue 2011). Severin et al. (2011) reported that phosphorylation of CLEC1B by rhodocytin is abolished in Syk-deficient mice, while phosphorylation is not altered in mice deficient in the major platelet Src family kinases Fyn, Lyn, Src, or the tyrosine phosphatase CD148, which regulates the basal activity of Src family kinases. The same group also reported that PP2 does not inhibit phosphorylation of mouse Clec1b by rhodocytin, in contrast to the reported effect in human platelets (Suzuki-Inoue et al. 2006), suggesting that Syk phosphorylates Clec1b independently of the Src family kinases in mice.
PMID: 18215137, 21098033, 17616532, 21693546, 16174766, 25368330, 19422460, 17339324
Next: step 24

Step 24. p-Y7-CLEC1B dimer:PDPN binds SYK
Inputs: SYK [cytosol] + p-Y7-CLEC1B dimer:PDPN [plasma membrane]
Outputs: p-Y7-CLEC1B dimer:PDPN:SYK [plasma membrane]
Negative regulators: G6B:PTPN6,PTPN11 [plasma membrane]
Following the phosphorylation of CLEC1B on its hemi-ITAM motif it can bind the kinase SYK (Suzuki-Inoue et al. 2006, 2007, Spalton et al. 2009, Severin et al. 2011). Beyond SYK, CLEC1B signalling is similar to that of GPVI:FcR1 gamma. Murine platelets deficient in Syk or PLC gamma 2 fail to respond to rhodocytin, suggesting they are crucial for Clec1b signal transduction. Mice deficient in the adaptor proteins Linker for activation of T-cells family member 1 (LAT), LCP2 (SLP-76) or the guanine nucleotide exchange factors Vav1-3 are able to respond to high concentrations of rhodocytin, suggesting that these molecules participate in Clec1b signaling but do not prevent signaling when absent (Suzuki-Inoue et al. 2006, Finney et al. 2011).
Clec1b signaling is reduced in the presence of the ITIM-containing immunoglobulin superfamily transmembrane protein G6B (Mori et al. 2008). G6B is thought to act by reducing Syk tyrosine phosphorylation (Mori et al. 2008) but it is possible that the target of inhibition is elsewhere in the CLEC1B signaling cascade.
PMID: 21098033, 18955485, 17616532, 16174766, 19422460, 22186994

Step 25. G6B binds PTPN6,PTPN11
Inputs: G6B (MPIG6B) [plasma membrane] + SHP1,SHP2 [cytosol]
Outputs: G6B:PTPN6,PTPN11 [plasma membrane]
G6B is a member of the immunoglobulin superfamily. The G6B-B variant is the only variant to contain both a transmembrane region and two immunoreceptor tyrosine-based inhibitory motifs (ITIMs) that support binding to the SH2 domain-containing protein tyrosine phosphatases PTPN6 (SHP1) and PTPN11 (SHP2) (de Vet et al. 2001, Senis et al. 2007). ITIMs are defined by the consensus sequence (L/I/V/S)-X-Y-X-X-(L/V) and are commonly present in pairs separated by 15 to 30 amino acid residues. ITIM-containing receptors were originally identified by their ability to inhibit signaling by ITAM receptors (Bijsterbosch & Klaus 1985). Expression of the GPVI-FcR gamma-chain complex orC-type lectin domain family 1 member B (CLEC1B, CLEC2) in DT40 (chicken) B cells leads to the generation of both constitutive and agonist-induced signals that are inhibited by G6B. This effect is dependent on the two ITIMs in the cytosolic tail of G6B, but is reported to be independent of the two SH2 domain-containing tyrosine phosphatases PTPN6 and PTPN11, and the inositol lipid 5”²-phosphatase SHIP1 (Mori et al. 2008). A more recent study (Coxon et al. 2011) found that other SH2 domain-containing proteins including SYK and PLCgamma2 also recognize G6B phosphomotifs, which may explain why G6B remains inhibitory in the absence of both PTPN6 and PTPN11.
The tandem SH2 domains of PTPN11 have a 100-fold higher binding affinity for G6B than that of PTPN6. PTPN6 has an absolute binding requirement for phosphorylation at both ITAM motifs, while PTPN11 can associate with G6B when only one motif is phosphorylated. The presence of dual phosphorylated G6B in washed human platelets reduced the EC(50) for both CRP and collagen-induced aggregation (Coxon et al. 2011). G6B is proposed to inhibit sustained constitutive signaling from GPVI-FcRgamma and CLEC1B (Mori et al. 2008).
PMID: 23185356, 17186946, 18955485, 11544253, 3877778

Participating genes (33): CDC42, CLEC1B, FCER1G, FYN, GP6, LAT, LCK, LCP2, LYN, MPIG6B, PDPK1, PDPN, PIK3CA, PIK3CB, PIK3CG, PIK3R1, PIK3R2, PIK3R3, PIK3R5, PIK3R6, PLCG2, PRKCZ, PTPN11, PTPN6, RAC1, RAC2, RHOA, RHOB, RHOG, SYK, VAV1, VAV2, VAV3

These steps make up the pathway: GPVI-mediated activation cascade
Reactome R-HSA-114604

Parent pathway: Platelet activation, signaling and aggregation

The GPVI receptor is a complex of the GPVI protein with Fc epsilon R1 gamma (FcR). The Src family kinases Fyn and Lyn constitutively associate with the GPVI-FcR complex in platelets and initiate platelet activation through phosphorylation of the immunoreceptor tyrosine-based activation motif (ITAM) in the FcR gamma chain, leading to binding and activation of the tyrosine kinase Syk. Downstream of Syk, a series of adapter molecules and effectors lead to platelet activation.
The GPVI receptor signaling cascade is similar to that of T- and B-cell immune receptors, involving the formation of a signalosome composed of adapter and effector proteins. At the core of the T-cell receptor signalosome is the transmembrane adapter LAT and two cytosolic adapters SLP-76 and Gads. While LAT is essential for signalling to PLCgamma1 downstream of the T-cell receptor, the absence of LAT in platelets only impairs the activation of PLCgamma2, the response to collagen and GPVI receptor ligands remains sufficient to elicit a full aggregation response. In contrast, GPVI signalling is almost entirely abolished in the absence of SLP-76.
PMID: 11943772, 12649139, 16102042, 17127307